2-Oxoacid oxime (cpd12756) in ModelSEED biochemistry

formula C2HNO3R, charge -1, mass 88.0; SMILES */C(=N\O)C(=O)[O-]

KEGG C05718

Formed in:
- CO2 + Aldoxime <=> 2 H+ + 2-Oxoacid oxime (rxn06553, EC 1.14.13.-)
- AH2 + H2 + N-Hydroxy-amino acid <=> A + 2-Oxoacid oxime (rxn06821)
- A + N-Hydroxy-amino acid <=> AH2 + 2-Oxoacid oxime (rxn11638, EC 1.14.13.-)